Pathway figure: An illustration of the IIF pathway genes.Notes: Arrows indicate the direction of signal transduction
Paper: The Molecular Evolutionary Patterns of the Insulin/FOXO Signaling Pathway. Minghui Wang, et al. Evol Bioinform Online. 2013;9:1-16. PMC3547545, Figure 1
Candidate Homo sapiens genes, from OCR of the figure and alias matching: INS, IGFBP2, IGFBP6, IGFBP5, IGFBP3, IGFBP1, IGFBP4, INSR, PIK3R3, PIK3R1, PIK3R2, PIK3CB, PIK3CA, PDK4, PDK1, PDK3, PDK2, AKT1, AKT2, AKT3, F3

Caption: An illustration of the IIF pathway genes.Notes: Arrows indicate the direction of signal transduction. The numbers on the left side represent the position of the IIF pathway genes.
